Organism: Homo sapiens
Assembly: Heterodimer

Components:
1. PLAT (Tissue-type plasminogen activator, UniProt P00750), 1 copy
2. SERPINE1 (Plasminogen activator inhibitor 1, UniProt P05121), 1 copy

Disease: Thrombosis [EFO:1000883]: inhibited tPA causes fibrin accumulation and thrombosis.
PDB structures: 5zlz, 5brr
Evidence: physical interaction evidence used in manual assertion (ECO:0000353); intact:EBI-7800882
References: PMID 26324706

Complex: tPA-PAI-1 complex
Complex Portal accession: CPX-494
Also called: tPA-SERPINE1 complex

Regulates the activity of the plasminogen activation system, an extracellular proteolytic cascade. Inhibited form of tissue plasminogen activator tPA (PLAT), an enzyme responsible for the cleavage of plasminogen (P00747) to form plasmin, which then degrades fibrin. PAI-1 (SERPINE1) inhibits tPA rapidly and irreversibly and is the primary negative regulator of the fibrinolytic system. High levels of PAI-1 therefore prevent formation of plasmin, resulting in fibrin accumulation and thrombosis.

Properties: PAI-1 inhibits tPA by insertion of a long flexible loop RCL (reaction center loop) into the active site of tPA to form a transient Michaelis complex. This complex shows significant differences from the structure of its urokinase-type plasminogen activator analogue, the uPA-PAI-1 Michaelis complex (CPX-483). The single chain, almost fully active tPA enzyme, can be further processed into a two-chain fully active form by a cleavage after Arg-310 catalyzed by plasmin, tissue kallikrein or factor Xa. However, the activity of the one- and two-chain forms show minimal difference in rate when assayed in the presence of physiological levels of fibrinogen and plasminogen therefore the gene has been taken to indicate both forms in this entry.

Gene Ontology: serine protease inhibitor complex (GO:0097180); negative regulation of plasminogen activation (GO:0010757); negative regulation of fibrinolysis (GO:0051918)